S-adenosyl-L-methionine:3-(all-trans-octaprenyl)benzene-1,2-diol 2-O-methyltransferase
KEGG reaction R04988

Equation:
2-Octaprenyl-6-hydroxyphenol + S-Adenosyl-L-methionine <=> 2-Octaprenyl-6-methoxyphenol + S-Adenosyl-L-homocysteine

Compounds:
- S-Adenosyl-L-methionine (C00019, C15H22N6O5S)
- S-Adenosyl-L-homocysteine (C00021, C14H20N6O5S)
- 2-Octaprenyl-6-hydroxyphenol (C05811, C46H70O2)
- 2-Octaprenyl-6-methoxyphenol (C05812, C47H72O2)

Substrate-product pairs:
- S-Adenosyl-L-methionine / S-Adenosyl-L-homocysteine (RC00003)
- 2-Octaprenyl-6-hydroxyphenol / 2-Octaprenyl-6-methoxyphenol (RC00392)

Enzymes:
- 2-polyprenyl-6-hydroxyphenol methylase (EC 2.1.1.222)

Orthologs:
- 2-polyprenyl-6-hydroxyphenyl methylase / 3-demethylubiquinone-9 3-methyltransferase (ubiG, K00568): E. coli ubiG

Comment:
- ubiG

Cross-references:
- RHEA: 27773
